A logical model (Homo sapiens)


Species
- Hops Complex_complex: symbol csa2; levels 0-1; UniProt J9TC74; hgnc 14583; hgnc 20593; hgnc 24048; hgnc 5013; hgnc 20266
- IKBKG/IKBKB/CHUK_complex: symbol csa4; levels 0-1; hgnc 5961; hgnc 5960; hgnc 1974
- LPS/TLR4/MYD88_complex: symbol csa8; levels 0-1; hgnc 6121; hgnc 11850; hgnc 7562
- P65/P015_complex: symbol csa7; levels 0-1; hgnc 9955; hgnc 7794
- LPS/TNF α/IL-1_complex: symbol csa3; levels 0-1; fixed; hgnc 6121; hgnc 11916; hgnc 5991
- TAB2/TAB3/TAK1_complex: symbol csa10; levels 0-1; hgnc 17075; hgnc 30681; hgnc 6859
- TRIM27/TRIM21_complex: symbol csa13; levels 0-1; fixed; hgnc 9975; hgnc 11312
- TLR7/8/9_complex: symbol csa17; levels 0-1; hgnc 15633; hgnc 15632; hgnc 15631
- TRIM30a/TRIM38_complex: symbol csa11; levels 0-1; fixed; hgnc 10059; UniProt P15533 Trim30a
- NEMO/IKKA/IKKB_complex: symbol csa12; levels 0-1; hgnc 5961; hgnc 5960; hgnc 1974
- TRIM14/TRIM23_complex: symbol csa15; levels 0-1; fixed; hgnc 16283; hgnc 660
- NFKB1:NFKNIA_complex: symbol csa21; levels 0-1
- Orf3a: symbol sa1; levels 0-1; fixed; UniProt P0DTC3
- TRIM59: symbol sa3; levels 0-1; hgnc 30834
- NLRP3: symbol sa10; levels 0-1; hgnc 16400
- PYCARD_ubiquitinated_ubiquitinated_ubiquitinated: symbol sa14; levels 0-1
- TRAF3: symbol sa11; levels 0-1; hgnc 12033
- CASP1: symbol sa25; levels 0-1; hgnc 1499
- TRAF6: symbol sa38; levels 0-1; hgnc 12036
- double-stranded RNA_rna: symbol sa41; levels 0-1; fixed
- ssRNA_rna: symbol sa42; levels 0-1; fixed
- TICAM1: symbol sa48; levels 0-1; hgnc 18348
- MYD88: symbol sa49; levels 0-1; hgnc 7562
- TRIM38: symbol sa50; levels 0-1; fixed; hgnc 10059
- TRIM22: symbol sa56; levels 0-1; fixed; hgnc 16379
- NFKBIA_phosphorylated_ubiquitinated_ubiquitinated_ubiquitinated: symbol sa65; levels 0-1; hgnc 7797
- TRIM29: symbol sa67; levels 0-1; fixed; hgnc 17274
- TRIM23: symbol sa70; levels 0-1; fixed; hgnc 660
- TRIM9: symbol sa74; levels 0-1; fixed; hgnc 16288
- BTRC: symbol sa75; levels 0-1; hgnc 1144
- TRIM39: symbol sa76; levels 0-1; hgnc 10065
- CACTIN: symbol sa77; levels 0-1; hgnc 29938
- NFKB1: symbol sa81; levels 0-1; fixed; hgnc 7794
- S: symbol sa34; levels 0-1; UniProt P0DTC2 S
- E: symbol sa83; levels 0-1; fixed
- SERPINF2: symbol sa87; levels 0-1; hgnc 9075
- IFNB1: symbol sa88; levels 0-1; hgnc 5434
- IL1b: symbol sa92; levels 0-1; hgnc 5992
- TLR3: symbol sa93; levels 0-1; hgnc 11849
- ORF8b: symbol sa132; levels 0-1; fixed
- IRF6: symbol sa141; levels 0-1; fixed
- TLR4: symbol sa142; levels 0-1; fixed

Logical rules
- Hops Complex_complex: level 1 if sa1 = 1; otherwise 0
   inputs: Orf3a (activates)
   PMID 15316659, PMID 17715238, PMID 25375324, PMID 19590927
   VPS11 PMID:25375324 VPS39 PMID:25375324 ARL6IP6 PMID:15316659 HMOX1 PMID:19590927
- IKBKG/IKBKB/CHUK_complex: level 1 if csa3 = 1; otherwise 0
   inputs: LPS/TNF α/IL-1_complex (activates)
   PMID 32172672
- LPS/TLR4/MYD88_complex: level 1 if sa142 = 1 and sa141 = 1 and sa49 = 1; otherwise 0
   inputs: TLR4 (activates), IRF6 (activates), MYD88 (activates)
   PMID 28829373
- P65/P015_complex: level 1 if csa4 = 1 and sa83 = 1 or sa11 = 1 or csa4 = 1 or sa1 = 1; otherwise 0
   inputs: IKBKG/IKBKB/CHUK_complex (activates), E (activates), TRAF3 (activates), Orf3a (activates)
   PMID 32172672, PMID 31034780, PMID 32172672
- TAB2/TAB3/TAK1_complex: level 1 if sa38 = 1 and csa11 = 0; otherwise 0
   inputs: TRIM30a/TRIM38_complex (inhibits), TRAF6 (activates)
   PMID 23758787, PMID 25172371, PMID 18345001
   TRAF6 PMID:23758787 TRIM 38PMID:25172371 TRIM30a PMID:18345001
- TLR7/8/9_complex: level 1 if sa42 = 1; otherwise 0
   inputs: ssRNA_rna (activates)
   PMID 21782231
- NEMO/IKKA/IKKB_complex: level 1 if (csa10 = 1 or csa15 = 1) and sa56 = 0 and sa67 = 0 and csa13 = 0; otherwise 0
   inputs: TAB2/TAB3/TAK1_complex (activates), TRIM22 (inhibits), TRIM29 (inhibits), TRIM14/TRIM23_complex (activates), TRIM27/TRIM21_complex (inhibits)
   PMID 23758787, PMID 23408607, PMID 26358190, PMID 23408607, PMID 27695001, PMID 24379373
   TRIM22 PMID 23408607 TRIM27 PMID:26358190 TRIM21 PMID:23222971 TRIM29 PMID:27695001 TRIM14 PMID:24379373 TRIM23 PMID:20724660
- NFKB1:NFKNIA_complex: level 1 if sa81 = 1 and sa65 = 1 and sa77 = 0; otherwise 0
   inputs: NFKB1 (activates), NFKBIA_phosphorylated_ubiquitinated_ubiquitinated_ubiquitinated (activates), CACTIN (inhibits)
   PMID 26999213
- TRIM59: level 1 if sa3 = 1 and sa1 = 1; otherwise 0
   inputs: TRIM59 (activates), Orf3a (activates)
   PMID 28829373
   https://www.biorxiv.org/content/10.1101/2020.03.22.002386v3 A SARS-CoV-2-Human Protein-Protein Interaction Map Reveals Drug Targets and Potential DrugRepurposing
- NLRP3: level 1 if sa132 = 1; otherwise 0
   inputs: ORF8b (activates)
   PMID 31231549
- PYCARD_ubiquitinated_ubiquitinated_ubiquitinated: level 1 if sa11 = 1 or sa1 = 1; otherwise 0
   inputs: TRAF3 (activates), Orf3a (activates)
   PMID 32172672
- TRAF3: level 1 if sa11 = 1 and sa48 = 1; otherwise 0
   inputs: TRAF3 (activates), TICAM1 (activates)
   PMID 28829373
- CASP1: level 1 if sa14 = 1 and sa10 = 1 and sa25 = 1; otherwise 0
   inputs: PYCARD_ubiquitinated_ubiquitinated_ubiquitinated (activates), NLRP3 (activates), CASP1 (activates)
   PMID 31034780
- TRAF6: level 1 if (sa49 = 1 or sa70 = 1) and sa38 = 1 and sa50 = 0 or sa38 = 1 and csa8 = 1; otherwise 0
   inputs: TRAF6 (activates), MYD88 (activates), TRIM23 (activates), TRIM38 (inhibits), LPS/TLR4/MYD88_complex (activates)
   PMID 15361868, PMID 22539786, PMID 20724660, PMID 23758787
   TRAF6 PMID:20724660 TRIM 38 PMID: 22539786 TRIM 23 PMID: 20724660 TRIM59 inhibition PMID 22588174
- TICAM1: level 1 if sa48 = 1 and sa93 = 1 and sa50 = 0; otherwise 0
   inputs: TICAM1 (activates), TLR3 (activates), TRIM38 (inhibits)
   PMID 23758787, PMID 22539786
   TLR3 PMID:23758787 TRIM38 PMID:22539786
- MYD88: level 1 if sa49 = 1 and csa17 = 1 or sa49 = 1 and sa3 = 0; otherwise 0
   inputs: MYD88 (activates), TLR7/8/9_complex (activates), TRIM59 (inhibits)
   PMID 15361868, PMID 22588174
- NFKBIA_phosphorylated_ubiquitinated_ubiquitinated_ubiquitinated: level 1 if sa75 = 1 or csa12 = 1; otherwise 0
   inputs: BTRC (activates), NEMO/IKKA/IKKB_complex (activates)
   PMID 21135871
- BTRC: level 1 if sa75 = 1 and sa74 = 0; otherwise 0
   inputs: BTRC (activates), TRIM9 (inhibits)
   PMID 21135871
- TRIM39: level 1 if sa76 = 1; otherwise 0
   inputs: TRIM39 (activates)
   PMID 26999213
- CACTIN: level 1 if sa77 = 1 and sa76 = 1; otherwise 0
   inputs: CACTIN (activates), TRIM39 (activates)
   PMID 26999213
- S: level 1 if sa1 = 1; otherwise 0
   inputs: Orf3a (activates)
   PMID 32172672
- SERPINF2: level 1 if csa10 = 1; otherwise 0
   inputs: TAB2/TAB3/TAK1_complex (activates)
   PMID 17706453
- IFNB1: level 1 if sa88 = 1 and sa87 = 1; otherwise 0
   inputs: IFNB1 (activates), SERPINF2 (activates)
   PMID 17706453
- IL1b: level 1 if (sa25 = 1 or csa7 = 1 or sa83 = 1) and sa92 = 1 or csa7 = 1; otherwise 0
   inputs: IL1b (activates), CASP1 (activates), P65/P015_complex (activates), E (activates)
   PMID 31034780, PMID 32172672
- TLR3: level 1 if sa41 = 1; otherwise 0
   inputs: double-stranded RNA_rna (activates)
   PMID 23758787

This is source.raw (SBML model, repository sybila/biodivine-boolean-models).

Organism: Homo sapiens